1,2-naphthoquinone
Cavia, Comparative Toxicogenomics Database, MeSH C040756

Interactions in context:
- CRYZ protein results in increased reduction of 1,2-naphthoquinone (PMID 1370456)
